Organism: Streptococcus suis (strain 05ZYH33)

Member: Triosephosphate isomerase, gene tpiA (SSU05_0531), UniProt A4VTQ8, EC 5.3.1.1
  D-glyceraldehyde 3-phosphate = dihydroxyacetone phosphate [RHEA:18585]
  Location: Cytoplasm
  Evidence for the pathway: by sequence model

Pathway: gluconeogenesis (carbohydrate biosynthesis) in Streptococcus suis (strain 05ZYH33).
